RNASEH2C
Organism: Homo sapiens
Identifier: Q8TDP1
Protein name: Ribonuclease H2 subunit C

Regulation collected from pathway and interaction resources:
Signalling regulators without a cited paper, each activates RNASEH2C: CDK7, CLK1, STK17A [Wang]; NEK3 [PhosphoNetworks, Wang]
STAT6 (Signal transducer and activator of transcription 6) regulates transcription of RNASEH2C [PAZAR; PMID 21828071]

Intercellular roles and location: intracellular